Organism: Homo sapiens

Steps (the source gives no order):

(1) HRSP12 deaminates 2-iminobutanoate to 2OBUTA
Equation: 2-iminobutanoate + H2O → NH4+ + 2OBUTA
Takes place in: cytosol
Enzyme or catalyst: HRSP12 (RIDA), 2-iminobutanoate deaminase activity
The toxic enamine/imine intermediates generated by pyridoxal 5'-phosphate (PXLP) containing enzymes can cause severe cellular damage if allowed to accumulate (Downs & Ernst 2015). 2-iminobutanoate/2-iminopropanoate deaminase (RIDA aka HRSP12) is a widely conserved protein that prevents 2-iminobutanoate accumulation by facilitating its conversion to the stable metabolite 2-oxobutanoate (2OBUTA aka 2-ketobutyrate) (Cooper et al. 2011, Lambrecht et al. 2012, 2013, Niehaus et al. 2015).
Where:
  2-iminobutanoate = 2-iminobutanoic acid zwitterion
  2OBUTA = 2-oxobutanoate
PMID: 23386433, 25620221, 20306345, 22094463, 25975565

(2) L-threonine => 2-oxobutanoate + NH4(+)
Equation: L-Thr → NH4+ + 2OBUTA
Takes place in: cytosol
Enzyme or catalyst: PXLP-SDS dimers, threonine deaminase activity (EC 4.3.1.19)
Both SDS (L-serine dehydratase/L-threonine deaminase) and SDSL (Serine dehydratase-like), covalently conjugated with PXLP, form dimers that catalyze the reaction of L-threonine (L-Thr) to form 2-oxobutanoate (2OBUTA) and ammonium (NH4+). These reactions occur in the cytosol (Ogawa et al. 2006; Yamada et al. 2008).
Where:
  L-Thr = L-threonine zwitterion
  PXLP-SDS dimers = any of PXLP-K41-SDS dimer, SDH2
  PXLP-K41-SDS dimer = complex of 2 PXLP-K41-SDS
  PXLP-K41-SDS: with N6-pyridoxal phosphate-L-lysine at 41
  SDH2 = complex of 2 PXLP-K48-SDSL
  PXLP-K48-SDSL: with N6-pyridoxal phosphate-L-lysine at 48
PMID: 15689518, 18342636

Members (3): RIDA, SDS, SDSL

These steps make up the pathway: Threonine catabolism
Reactome R-HSA-8849175; GO: L-threonine catabolic process (GO:0006567)

Parent pathway: Amino acid and derivative metabolism

In many mammals, threonine can be catabolized either via mitochondrial L-threonine 3-dehydrogenase (TDH) to yield acetyl-CoA and glycine (Dale 1978; Tressel et al. 1986) or via cytosolic L-serine dehydratase/L-threonine deaminase (SDS and the related SDSL (SDS-like) protein) to yield 2-oxobutanoate. Data from rat liver suggests that usage of the two pathways varies with physiological state (Bird & Nunn 1983). Studies of healthy human subjects suggest that almost all threonine catabolism follows the 2-oxobutanoate pathway (Darling et al. 2000) consistent with the finding that the human genomic TDH gene appears to encode a product that would be mis-spliced and catalytically inactive (Edgar 2002). Human threonine degradation is therefore annotated here as the conversion of threonine to 2-oxobutanoate and the related conversion of 2-iminobutanoate to 2-oxobutanoate.
PMID: 10780944, 12361482, 3536927, 6414460, 728468